Pathway: osmoregulated periplasmic glucan (OPG) biosynthesis
Organism: Klebsiella pneumoniae subsp. pneumoniae (strain ATCC 700721 / MGH 78578)

Class: Glycan metabolism

Member: Glucans biosynthesis glucosyltransferase H, gene mdoH (KPN78578_10360), UniProt A6T7C6, EC 2.4.1.-
  Location: Cell inner membrane; Multi-pass membrane protein
  Function: Involved in the biosynthesis of osmoregulated periplasmic glucans (OPGs).
  Evidence for the pathway: by sequence model
